Organism: Homo sapiens

Complexes listed under this subunit:
1. [this subunit] x3 [PDB; PDB:2ob0, PDB:6wfg, PDB:2psw, PDB:6wf5, PDB:6wf3, PDB:6wfo, PDB:6wfk]

Subunit: NAA50